microRNA: mmu-miR-744-5p
Species: Mus musculus
Database: miRTarBase
Content: experimentally tested microRNA to target interactions; genes are those of the organism named

Weak evidence from HITS-CLIP, PMID 21258322 (2):
Efna5, Zfp317

Weak evidence from HITS-CLIP, PMID 23142080 (1):
Cep97
